Organism: Homo sapiens

Receptors in cell-cell communication lists:
TRPM3 (Transient receptor potential cation channel subfamily M member 3): listed by MEBOCOST, MetaLinksDB; metabolite receptor; channel; metabolite activation

Ligand: Sphinganine